Gluconeogenesis in Xylella fastidiosa (strain 9a5c)

Class: Carbohydrate biosynthesis

Member: Glucose-6-phosphate isomerase, gene pgi (XF_0232), UniProt Q9PGR6, EC 5.3.1.9
  alpha-D-glucose 6-phosphate = beta-D-fructose 6-phosphate [RHEA:11816]
  Location: Cytoplasm
  Evidence for the pathway: by sequence model
Member: Triosephosphate isomerase, gene tpiA (XF_0303), UniProt Q9PGJ7, EC 5.3.1.1
  D-glyceraldehyde 3-phosphate = dihydroxyacetone phosphate [RHEA:18585]
  Location: Cytoplasm
  Evidence for the pathway: by sequence model
